A drug

Properties:
Formula: C63H88CoN14O14P
Exact mass: 1354.5674
Mol weight: 1355.36

Efficacy:
Anti-anemic, Hematopoietic, Supplement (vitamin B12)

The drug described above: Cyanocobalamin (JP19/USP/INN)
KEGG drug D00166
Also called: Cyomin (TN); Nascobal (TN); Rubramin PC (TN)

Products:
CYANOCOBALAMIN (A-S Medication Solutions), CYANOCOBALAMIN (American Regent), CYANOCOBALAMIN (Asclemed USA), CYANOCOBALAMIN (Asclemed USA), CYANOCOBALAMIN (AuroMedics Pharma LLC), CYANOCOBALAMIN (BluePoint Laboratories), CYANOCOBALAMIN (Fresenius Kabi USA), CYANOCOBALAMIN (Fresenius Kabi USA), CYANOCOBALAMIN (General Injectables and Vaccines), CYANOCOBALAMIN (Gland Pharma Limited), CYANOCOBALAMIN (HF Acquisition Co LLC), CYANOCOBALAMIN (HF Acquisition Co LLC), VITAMIN DEFICIENCY INJECTABLE SYSTEM - B12 (IT3 Medical LLC), VITAMIN DEFICIENCY SYSTEM (IT3 Medical LLC), CYANOCOBALAMIN (Somerset Therapeutics), CYANOCOBALAMIN (Somerset Therapeutics), CYANOCOBALAMIN (UBI Pharma), CYANOCOBALAMIN (Vitruvias Therapeutics), CYANOCOBALAMIN (West-Ward Pharmaceuticals Corp), CYANOCOBALAMINE (Mylan Institutional LLC)

Classification:
Anatomical Therapeutic Chemical (ATC) classification > B BLOOD AND BLOOD FORMING ORGANS > B03 ANTIANEMIC PREPARATIONS > B03B VITAMIN B12 AND FOLIC ACID > B03BA Vitamin B12 (cyanocobalamin and analogues) > B03BA01 Cyanocobalamin
USP drug classification > Electrolytes/Minerals/Metals/Vitamins > Vitamins > Cyanocobalamin
Therapeutic category of drugs in Japan > 1  Agents affecting nervous system and sensory organs > 13  Agents affecting sensory organs > 131  Ophthalmic agents > 1319  Others
Therapeutic category of drugs in Japan > 3  Agents affecting metabolism > 31  Vitamins > 313  Vitamin B preparations > 3136  Vitamin B12 preparations
Classification of Japanese OTC drugs > Agents for circulatory system and blood > 24 Anemia drugs
Classification of Japanese OTC drugs > Nourishing tonics and health supplements > 42 Vitamin B1B6B12 based drugs
Classification of Japanese OTC drugs > Nourishing tonics and health supplements > 43 Vitamin containing supplements
Classification of Japanese OTC drugs > Agents for ophthalmologic use > 62 General eye drops
Risk category of Japanese OTC drugs > Third-class OTC drugs > Inorganic and organic chemicals > Cyanocobalamin
Drugs listed in the Japanese Pharmacopoeia > Chemicals

Comment:
Same as: C02823
Therapeutic category: 1319 3136
ATC code: B03BA01
Product: D00166<JP/US>
Product (mixture): D04901<JP> D04911<JP> D04913<JP> D04917<JP> D04935<JP> D08830<JP>

Cross-references:
CAS: 68-19-9
PubChem: 7847234
ChEBI: 17439
J-GLOBAL: J203.514F
